MNXR198579: reaction in the MetaNetX namespace

Reaction: S-adenosyl-L-homocysteine (MNXM1102167) + N-methylwelwitindolinone C isothiocyanate (MNXM1364034) + H(+) (MNXM1) = S-adenosyl-L-methionine (MNXM1363767) + Welwitindolinone C isothiocyanate (MNXM1364032)
Mass and charge balanced.
Compounds:
- S-adenosyl-L-homocysteine (MNXM1102167; chebi:57856), C14H20N6O5S, charge 0, SMILES NC1=NC=NC2=C1N=CN2[C@@H]1O[C@H](CSCC[C@H]([NH3+])C(=O)[O-])[C@@H](O)[C@H]1O
- N-methylwelwitindolinone C isothiocyanate (MNXM1364034; chebi:224268), C22H21ClN2O2S, charge 0, SMILES C=C[C@]1(C)C(Cl)=C[C@H]2C(=O)[C@]1(N=C=S)C1=C3C(=CC=C1)N(C)C(=O)[C@@H]3C2(C)C
- H(+) (MNXM1; mnx:PROTON), H, charge 1, SMILES [H+]
- S-adenosyl-L-methionine (MNXM1363767; chebi:59789), C15H23N6O5S, charge 1, SMILES C[S+](CC[C@H]([NH3+])C(=O)[O-])C[C@H]1O[C@@H](N2C=NC3=C2N=CN=C3N)[C@H](O)[C@@H]1O
- Welwitindolinone C isothiocyanate (MNXM1364032; chebi:227279), C21H19ClN2O2S, charge 0, SMILES C=C[C@]1(C)C(Cl)=C[C@H]2C(=O)[C@]1(N=C=S)C1=C3C(=CC=C1)NC(=O)[C@@H]3C2(C)C
EC numbers: 2.1.1.M44

The same reaction in each source database:
- MetaCyc RXN-19292: S-adenosyl-L-methionine + welwitindolinone C isothiocyanate => S-adenosyl-L-homocysteine + N-methylwelwitindolinone C isothiocyanate + H+
